Organism: Aeromonas hydrophila subsp. hydrophila ATCC 7966
Source: RegPrecise 3
Regulator type: RNA regulatory element
Size: 1 genes in 1 operons
Method: comparative genomics reconstruction; positions are relative to the first gene's start codon

Regulated operons:
Operon ribB
  Element: CTTATTCTCAGGGCG... at -259 (score 110.2)
  ribB (AHA_1311): 3,4-dihydroxy-2-butanone 4-phosphate synthase

Regulon: FMN regulon
Biological process: Riboflavin biosynthesis
Effector: Flavin mononucleotide
Regulator family: RF00050
Regulog: FMN - Psychromonadaceae/Aeromonadales
